CSRNP2 (cysteine-serine-rich nuclear protein 2)
Signalling relations curated in SPIKE. Organism: Homo sapiens.

- Interacts with: FRMD6 (Y2H) [PMID 16189514]; PPP1CA (IP) [PMID 15231748, 16189514]; PSMD4 (Y2H) [PMID 16189514]